inositol-3-phosphate synthase
EC 5.5.1.4
Class: Isomerases > Intramolecular lyases > Intramolecular lyases (only sub-subclass identified to date)
Systematic name: 1D-myo-inositol-3-phosphate lyase (isomerizing)
Also called: myo-inositol-1-phosphate synthase; D-glucose 6-phosphate cycloaldolase; inositol 1-phosphate synthatase; glucose 6-phosphate cyclase; inositol 1-phosphate synthetase; glucose-6-phosphate inositol monophosphate cycloaldolase; glucocycloaldolase; 1L-myo-inositol-1-phosphate lyase (isomerizing)

[Reaction]
- D-glucose 6-phosphate = 1D-myo-inositol 3-phosphate

[Reactions in KEGG]
- D-Glucose 6-phosphate <=> 1D-myo-Inositol 3-phosphate (R07324)

[Substrates]
- D-glucose 6-phosphate

[Products]
- 1D-myo-inositol 3-phosphate

[Pathways]
- Streptomycin biosynthesis (map00521)
- Inositol phosphate metabolism (map00562)
- Metabolic pathways (map01100)
- Biosynthesis of secondary metabolites (map01110)

[Comment]
- Requires NAD+, which dehydrogenates the -CHOH- group to -CO- at C-5 of the glucose 6-phosphate, making C-6 into an active methylene, able to condense with the -CHO at C-1. Finally, the enzyme-bound NADH reconverts C-5 into the -CHOH- form.

[Orthologs]
- myo-inositol-1-phosphate synthase (INO1, ISYNA1, K01858): human ISYNA1; budding yeast INO1; Arabidopsis MIPS2, MIPS1, MIPS3

[History]
- EC 5.5.1.4 created 1972, modified 2001

[References]
- Eisenberg F Jr. D-myoinositol 1-phosphate as product of cyclization of glucose 6-phosphate and substrate for a specific phosphatase in rat testis. J Biol Chem 242:1375-82 (1967) PMID:4290245
- Sherman WR et al. Mass spectrometric study on the mechanism of D-glucose 6-phosphate-L-myo-inositol 1-phosphate cyclase. J Biol Chem 244:5703-8 (1969) PMID:4310603
- Barnett JE and Corina DL. The mechanism of glucose 6-phosphate-D-myo-inositol 1-phosphate cyclase of rat testis. The involvement of hydrogen atoms. Biochem J 108:125-9 (1968) PMID:4297937
- Barnett JE et al. Partial reactions of D-glucose 6-phosphate-1L-myoinositiol 1-phosphate cyclase. Biochem J 131:21-30 (1973) PMID:4352864
